Rsph1 (MGI:MGI:1194909)
Organism: Mus musculus
Type: Gene Ontology causal activity model

Annotated activities:
- Rsph1 acts causally upstream of or within spermatid development (occurs in epididymis) [mutant phenotype: PMID 18453535]
Other statements:
- Rsph1 (located in condensed nuclear chromosome (part of primary spermatocyte)) [direct assay: PMID 9578619]
- Rsph1 (located in condensed nuclear chromosome (part of secondary spermatocyte)) [direct assay: PMID 9578619]
- Rsph1 (located in cytoplasm (part of secondary spermatocyte)) [direct assay: PMID 9578619]
- Rsph1 (located in cytoplasm (part of spermatid)) [direct assay: PMID 9578619]
- Rsph1 (located in meiotic spindle (part of primary spermatocyte)) [direct assay: PMID 9578619]
- Rsph1 (located in meiotic spindle (part of secondary spermatocyte)) [direct assay: PMID 9578619]
- Rsph1 (located in outer dense fiber (part of sperm)) [direct assay: PMID 18453535]
- Rsph1 (located in sperm flagellum (part of sperm)) [direct assay: PMID 18453535]